# hsa-miR-4326

Organism: Homo sapiens
Source: DIANA-TarBase

Experimentally supported targets (2):
- CLTC (clathrin heavy chain)
- TMEM120B (transmembrane protein 120B)
